Pathway figure: Nrf2 Pathway in Liver Diseases
Paper: The Nrf2 Pathway in Liver Diseases. Jiaming Zhou, et al. Front Cell Dev Biol. 2022;10:826204. PMC8866876, F5
Automatic matches of the figure's words to Homo sapiens gene names (unchecked): SFN, CCL4, LHB, KEAP1, CYP2E1, PSC
Automatic matches of the figure's words to Mus musculus gene names (unchecked): Sfn, Ccl4, Lhb, Keap1, Cyp2e1

Caption: Roles of Nrf2 in viral hepatitis, autoimmune liver disease and liver fibrosis. HCV core protein and NS5A protein induce mitochondrial dysfunction, CYP2E1 and NOX expression in hepatocytes producing large amounts of ROS. HCV core protein and NS5A protein also induce Nrf2 phosphorylation, resulting in up-regulation of HO-1 and NQO1 which alleviate HCV. However, HCV could cause sMAF to delocalize and connect with extranuclear NS3, and then bind to Nrf2 in the cytoplasm, preventing Nrf2 from entering the nucleus. SFN, celastrol and caffeic acid can up-regulate the expression of HO-1 through the Nrf2-associated pathway to inhibit HCV viral replication. The HBx protein of HBV can induce intense stimulation of Nrf2. At the same time, HBV enhances the reciprocity between p62 and Keap1, forming a HBx-p62-Keap1 complex in the cytoplasm, prompting the dissociation of Keap1-Nrf2, which contributes to activation of Nrf2. Oxidative damage products, dihydroquercetin (DHQ) and pristimerin increase the expression of Nrf2 in the cytoplasm, significantly enhancing the transcriptional expression of the HO-1 alleviating AIH. Ursodeoxycholic acid (UDCA) enhances the activation of Nrf2 in liver cells of PBC patients, increasing TRX and TrxR1 protein which alleviate PBC. Huangqi Decoction (HQD) up-regulates the expression of Nrf2 for alleviating PSC. ROS is one of the activating factors of hepatic stellate cells (HSC). It also promotes the activation of Nrf2 which suppresses HSC. Andrographolide and dimethyl fumarate (DMF) can significantly ameliorate the stimulation of HSC by enhancing Nrf2 and increasing the expression of antioxidant proteins. The damage of sinusoidal endothelial cells (LSEC) during acute liver injury can aggravate the oxidative stress response and activate HSC to promote liver fibrosis. The increase of p62 level caused by impaired autophagy will trigger the stimulation of Nrf2 and the up-regulation of its target gene, alleviating liver fibrosis. AIH, autoimmune hepatitis; APAP, acetaminophen; CCl4, carbon tetrachloride; CYP2E1, cytochrome P450 2E1; DHQ, dihydroquercetin; DMF, dimethyl fumarate; HO-1, hemeoxygenase-1; HQD, Huangqi Decoction; HSC, hepatic stellate cell; Keap1, Kelch-like ECH-associated protein 1; LSEC, liver sinusoidal endothelial cell; Nrf2, nuclear factor-erythroid 2-related factor 2; NOX, NADPH oxidase; PBC, primary biliary cholangitis; PSC, primary sclerosing cholangitis; ROS, reactive oxygen species; SFN, sulforaphane; sMAF, small musculoaponeurotic fibrosarcoma oncogene homologue; TRX, thioredoxin; TrxR1, thioredoxin reductase 1; UDCA, ursodeoxycholic acid.
